A drug

[Properties]
* Formula: C24H32O4S
* Exact mass: 416.2021
* Mol weight: 416.57

[Efficacy]
* Antihypertensive, Diuretic, Aldosterone antagonist

[Diseases]
* Primary hyperaldosteronism
* Nephrotic syndrome
* Essential hypertension

[Targets]
* NR3C2 (MR)

[Pathways of the targets]
* Aldosterone-regulated sodium reabsorption (hsa04960)

[Class]
* Cardiovascular agent
* DG03231  Antihypertensive
* DG01676  Aldosterone antagonist
* DG01885  Potassium-sparing diuretic

This drug is Spironolactone (JP18/USP/INN).
KEGG drug D00443
Also called: Aldactone (TN)

[Products]
* SPIRONOLACTONE (A-S Medication Solutions), SPIRONOLACTONE (A-S Medication Solutions), SPIRONOLACTONE (A-S Medication Solutions), SPIRONOLACTONE (A-S Medication Solutions), SPIRONOLACTONE (A-S Medication Solutions), SPIRONOLACTONE (A-S Medication Solutions), SPIRONOLACTONE (A-S Medication Solutions), SPIRONOLACTONE (A-S Medication Solutions), SPIRONOLACTONE (A-S Medication Solutions), SPIRONOLACTONE (A-S Medication Solutions), SPIRONOLACTONE (A-S Medication Solutions), SPIRONOLACTONE (A-S Medication Solutions), SPIRONOLACTONE (A-S Medication Solutions), SPIRONOLACTONE (A-S Medication Solutions), SPIRONOLACTONE (ATLANTIC BIOLOGICALS CORP.), SPIRONOLACTONE (ATLANTIC BIOLOGICALS CORP.), SPIRONOLACTONE (Accord Healthcare), SPIRONOLACTONE (American Health Packaging), SPIRONOLACTONE (Amneal Pharmaceuticals LLC), SPIRONOLACTONE (Amneal Pharmaceuticals NY LLC), SPIRONOLACTONE (Amneal Pharmaceuticals of New York LLC), SPIRONOLACTONE (Aphena Pharma Solutions - Tennessee), SPIRONOLACTONE (Aphena Pharma Solutions - Tennessee), SPIRONOLACTONE (Aphena Pharma Solutions - Tennessee), SPIRONOLACTONE (Aphena Pharma Solutions - Tennessee), SPIRONOLACTONE (Aphena Pharma Solutions - Tennessee), SPIRONOLACTONE (Asclemed USA), SPIRONOLACTONE (Asclemed USA), SPIRONOLACTONE (Asclemed USA), SPIRONOLACTONE (Aurobindo Pharma Limited), SPIRONOLACTONE (Bryant Ranch Prepack), SPIRONOLACTONE (Bryant Ranch Prepack), SPIRONOLACTONE (Bryant Ranch Prepack), SPIRONOLACTONE (Bryant Ranch Prepack), SPIRONOLACTONE (Bryant Ranch Prepack), SPIRONOLACTONE (Bryant Ranch Prepack), SPIRONOLACTONE (Bryant Ranch Prepack), SPIRONOLACTONE (Bryant Ranch Prepack), SPIRONOLACTONE (Bryant Ranch Prepack), SPIRONOLACTONE (Bryant Ranch Prepack), SPIRONOLACTONE (Bryant Ranch Prepack), SPIRONOLACTONE (Bryant Ranch Prepack), SPIRONOLACTONE (Bryant Ranch Prepack), SPIRONOLACTONE (Bryant Ranch Prepack), SPIRONOLACTONE (Bryant Ranch Prepack), SPIRONOLACTONE (Bryant Ranch Prepack), SPIRONOLACTONE (Bryant Ranch Prepack), SPIRONOLACTONE (Bryant Ranch Prepack), SPIRONOLACTONE (Bryant Ranch Prepack), SPIRONOLACTONE (Bryant Ranch Prepack), SPIRONOLACTONE (Bryant Ranch Prepack), SPIRONOLACTONE (Bryant Ranch Prepack), SPIRONOLACTONE (Bryant Ranch Prepack), SPIRONOLACTONE (Bryant Ranch Prepack), SPIRONOLACTONE (Bryant Ranch Prepack), SPIRONOLACTONE (Bryant Ranch Prepack), SPIRONOLACTONE (Bryant Ranch Prepack), SPIRONOLACTONE (Bryant Ranch Prepack), SPIRONOLACTONE (Bryant Ranch Prepack), SPIRONOLACTONE (Bryant Ranch Prepack), SPIRONOLACTONE (Bryant Ranch Prepack), SPIRONOLACTONE (Bryant Ranch Prepack), SPIRONOLACTONE (Bryant Ranch Prepack), SPIRONOLACTONE (Bryant Ranch Prepack), SPIRONOLACTONE (Camber Pharmaceuticals), SPIRONOLACTONE (Camber Pharmaceuticals), SPIRONOLACTONE (Cardinal Health 107), SPIRONOLACTONE (Cardinal Health 107), SPIRONOLACTONE (Coupler LLC), SPIRONOLACTONE (Direct_Rx), SPIRONOLACTONE (Direct_Rx), SPIRONOLACTONE (Direct_Rx), SPIRONOLACTONE (Jubilant Cadista Pharmacuticals), SPIRONOLACTONE (Jubilant Cadista Pharmacuticals), SPIRONOLACTONE (Major Pharmaceuticals), SPIRONOLACTONE (McKesson Corporation dba SKY Packaging), SPIRONOLACTONE (Mylan Institutional), SPIRONOLACTONE (Mylan Pharmaceuticals), SPIRONOLACTONE (NCS HealthCare of KY), SPIRONOLACTONE (NorthStar Rx LLC), SPIRONOLACTONE (NorthStar Rx LLC), SPIRONOLACTONE (Northwind Pharmaceuticals), SPIRONOLACTONE (Northwind Pharmaceuticals), SPIRONOLACTONE (Northwind Pharmaceuticals), SPIRONOLACTONE (Northwind Pharmaceuticals), SPIRONOLACTONE (NuCare Pharmaceuticals), SPIRONOLACTONE (NuCare Pharmaceuticals), SPIRONOLACTONE (NuCare Pharmaceuticals), SPIRONOLACTONE (NuCare Pharmaceuticals), SPIRONOLACTONE (NuCare Pharmaceuticals), SPIRONOLACTONE (Oxford Pharmaceuticals), SPIRONOLACTONE (PD-Rx Pharmaceuticals), SPIRONOLACTONE (PD-Rx Pharmaceuticals), SPIRONOLACTONE (PD-Rx Pharmaceuticals), SPIRONOLACTONE (PD-Rx Pharmaceuticals), SPIRONOLACTONE (PD-Rx Pharmaceuticals), SPIRONOLACTONE (PD-Rx Pharmaceuticals), SPIRONOLACTONE (Padagis US LLC), SPIRONOLACTONE (PharmPak), SPIRONOLACTONE (Preferred Pharmaceuticals), SPIRONOLACTONE (Preferred Pharmaceuticals), SPIRONOLACTONE (Preferred Pharmaceuticals), SPIRONOLACTONE (Proficient Rx LP), SPIRONOLACTONE (Proficient Rx LP), SPIRONOLACTONE (Proficient Rx LP), SPIRONOLACTONE (Proficient Rx LP), SPIRONOLACTONE (Proficient Rx LP), SPIRONOLACTONE (Proficient Rx LP), SPIRONOLACTONE (Proficient Rx LP), SPIRONOLACTONE (Proficient Rx LP), SPIRONOLACTONE (QPharma), SPIRONOLACTONE (QPharma), SPIRONOLACTONE (REMEDYREPACK), SPIRONOLACTONE (REMEDYREPACK), SPIRONOLACTONE (REMEDYREPACK), SPIRONOLACTONE (REMEDYREPACK), SPIRONOLACTONE (REMEDYREPACK), SPIRONOLACTONE (REMEDYREPACK), SPIRONOLACTONE (REMEDYREPACK), SPIRONOLACTONE (REMEDYREPACK), SPIRONOLACTONE (REMEDYREPACK), SPIRONOLACTONE (RedPharm Drug), SPIRONOLACTONE (Rising Pharma Holdings), SPIRONOLACTONE (Sun Pharmaceutical Industries), SPIRONOLACTONE (Zydus Lifesciences Limited), SPIRONOLACTONE (Zydus Pharmaceuticals (USA))

[Classification]
* Anatomical Therapeutic Chemical (ATC) classification > C CARDIOVASCULAR SYSTEM > C03 DIURETICS > C03D ALDOSTERONE ANTAGONISTS AND OTHER POTASSIUM-SPARING AGENTS > C03DA Aldosterone antagonists > C03DA01 Spironolactone
* USP drug classification > Cardiovascular Agents > Mineralocorticoid Receptor Antagonist > Spironolactone
* Therapeutic category of drugs in Japan > 2  Agents affecting individual organs > 21  Cardiovascular agents > 213  Diuretics > 2133  Antialdosterones
* Drug groups > Cardiovascular agent > DG03231  Antihypertensive > DG01676  Aldosterone antagonist
* Drug groups > Cardiovascular agent > DG01885  Potassium-sparing diuretic
* Drug classes > Cardiovascular agent > DG01676  Aldosterone antagonist
* Drug classes > Cardiovascular agent > DG03231  Antihypertensive
* Target-based classification of drugs > Nuclear receptors > Estrogen like receptors > 3-Ketosteroid receptor > NR3C2 (MR)
* Drugs listed in the Japanese Pharmacopoeia > Chemicals
* New drug approvals in Europe [br08329.html] > European public assessment reports (EPAR) authorised medicine

[Comment]
* Same as: C07310
* Therapeutic category: 2133
* ATC code: C03DA01
* Product: D00443<JP/US>
* Product (mixture): D10270<US>

[Cross-references]
* CAS: 52-01-7
* PubChem: 7847509
* PDB-CCD: SNL[PDBj]
* LigandBox: D00443
* NIKKAJI: J4.474A
